Relations of Homo sapiens MIR572 in Comparative Toxicogenomics Database, through Pathway Commons

MIR572 is affected by Resveratrol [PMID 20637737]; benzo[a]pyrene [PMID 27901495]; biphenyl-4-amine [PMID 24857880]; cadmium dichloride [PMID 20145152]; cisplatin [PMID 20145152].